# FN1-TGM2 complex

Organism: Homo sapiens

## Subunits
Fibronectin (FN1, UniProt P02751). Anastellin binds fibronectin and induces fibril formation. This fibronectin polymer, named superfibronectin, exhibits enhanced adhesive properties. Both anastellin and superfibronectin inhibit tumor growth, angiogenesis and metastasis. Anastellin activates p38 MAPK and inhibits lysophospholipid signaling
Protein-glutamine gamma-glutamyltransferase 2 (TGM2, UniProt P21980), EC 2.3.2.13. Catalyzes the cross-linking of proteins and the conjugation of polyamines to proteins.